A mathematical model

Component concentrations
  values: HCO3_int = 1 mM, HCO3_ext = 1 mM, Cl_int = 0 mM, Cl_ext = 0 mM
  d(HCO3_int)/dtime = 1
  d(HCO3_ext)/dtime = 1
  d(Cl_int)/dtime = 0
  d(Cl_ext)/dtime = 0

This is Weinstein_2000_AE1 (CellML model).

Publication: PMID 10894785

This is the CellML description of the Weinstein 2000 quantitative model of AE1 (Cl/HCO3 exchanger)
renal ion transport kidney medullary collecting duct